# HSD17B2
Organism: Homo sapiens
Protein name: 17-beta-hydroxysteroid dehydrogenase type 2

Receptors in cell-cell communication lists:
1. ESR1 (Estrogen receptor): listed by Pavlicev 2017
2. ESR2 (Estrogen receptor beta): listed by Pavlicev 2017
3. GPER1 (G protein-coupled estrogen receptor 1): listed by Pavlicev 2017